Increased, blood uric acid concentration
Key event 1096, AOP-Wiki

Level of organisation: Tissue
Organ: blood
Component: object uric acid (CHEBI:27226), action increased
Upstream events: Inhibition, organic anion transporter 1 (OAT1); Occurrence, renal proximal tubular necrosis
Downstream events: Occurrence, tophi (urate) deposition; Increase, Oxidative Stress

Part of:
- Organic anion transporter (OAT1) inhibition leading to renal failure and mortality (AOP 138, as key event)
- Cyclooxygenase 1 (COX1) inhibition leading to renal failure and mortality (AOP 177, as key event)